Automatic matches of the figure's words to Homo sapiens gene names (unchecked): PSAT1, PHGDH, MICE, ATF4, PSPH

Caption: The integration of Psat1 into glycolysis and the serine biosynthetic pathway and its contribution to additional signaling mechanisms. Glycolysis converts glucose to lactate via 3-phosphoglycerate (3PG), 2-phosphoglycerate (2PG), phospho-enol-pyruvate (PEP), and pyruvate. De novo serine biosynthesis from 3PG to 3-phosphohydroxypyruvate (3PHP) to 3-phosphoserine (3P-Ser) to serine via the enzymes phosphoglycerate dehydrogenase (PHGDH), phosphoserine aminotransferase (Psat1), and phosphoserine phosphatase (PSPH). α-Ketoglutarate (αKG) is converted to glutamate, and glutamine synthase 2 converts it to glutamine. αKG is required for demethylases and ten eleven translocation (TET), a methylcytosine dioxygenase. αKG also contributes to the tricarboxylic acid (TCA) cycle in the mitochondrion. PSAT1 is known to be regulated by the transcription factor ATF4 via input from mTORC1, eIFα, and NRF2 (He et al. 2023). It is not known whether this pathway is active in activated muscle stem cells. The green-shaded rectangle shows the pathway identified by Ciuffoli et al. (2024) as contributing to muscle stem cell proliferation and tissue regeneration. (Figure created with BioRender.com.)
Paper: A serine metabolic enzyme is flexing its muscle to help repair skeletal muscle. Benjámin R. Baráth, et al. Genes Dev. 2024 Feb 1;38(3-4). PMC10982685, F1
Pathway figure: Integration of Psat1 into glycolysis and the serine biosynthetic pathway and its contribution to additional signaling mechanisms
